Ortholog: O-methyltransferase
KEGG ortholog K16028
Symbol: asm17

Pathways
  Biosynthesis of ansamycins (map01051)
  Type I polyketide structures (map01052)
